Drug: Hexoprenaline sulfate (USAN)
KEGG drug D02396
Also called: Delaprem (TN)

Properties:
* Formula: C22H32N2O6. H2SO4
* Exact mass: 518.1934
* Mol weight: 518.58

Efficacy:
* Bronchodilator, Tocolytic, beta2-Adrenergic receptor agonist

Targets:
* ADRB2

Pathways of the targets:
* Calcium signaling pathway (hsa04020)
* cAMP signaling pathway (hsa04024)
* Neuroactive ligand-receptor interaction (hsa04080)

Class:
* Cardiovascular agent
* DG01456  Adrenergic receptor agonist
* DG01455  beta-Adrenergic receptor agonist
* DG01452  beta2-Adrenergic receptor agonist
* DG01951  Catecholamine adrenergic receptor agonist

Classification:
* Anatomical Therapeutic Chemical (ATC) classification > R RESPIRATORY SYSTEM > R03 DRUGS FOR OBSTRUCTIVE AIRWAY DISEASES > R03A ADRENERGICS, INHALANTS > R03AC Selective beta-2-adrenoreceptor agonists > R03AC06 Hexoprenaline
* Anatomical Therapeutic Chemical (ATC) classification > R RESPIRATORY SYSTEM > R03 DRUGS FOR OBSTRUCTIVE AIRWAY DISEASES > R03C ADRENERGICS FOR SYSTEMIC USE > R03CC Selective beta-2-adrenoreceptor agonists > R03CC05 Hexoprenaline
* Drug groups > Cardiovascular agent > DG01456  Adrenergic receptor agonist > DG01455  beta-Adrenergic receptor agonist > DG01452  beta2-Adrenergic receptor agonist > DG01047  Hexoprenaline
* Drug groups > Cardiovascular agent > DG01951  Catecholamine adrenergic receptor agonist > DG01047  Hexoprenaline
* Target-based classification of drugs > G Protein-coupled receptors > Rhodopsin family > Adrenaline > ADRB2

Comment:
* Phenethylamine derivative
* ATC code: R03AC06 R03CC05
* Chemical structure group: DG01047

Cross-references:
* CAS: 32266-10-7
* PubChem: 7849455
* ChEBI: 31670
* LigandBox: D02396
* J-GLOBAL: J321.603I
